EC 3.1.13.3: oligonucleotidase (BRENDA)
Reaction: exonucleolytic cleavage of oligonucleotides to yield nucleoside 5'-phosphates
Class: Hydrolases > Acting on ester bonds > Exoribonucleases producing 5′-phosphomonoesters
Synonyms: More, phosphodiesterase, oligoribonuclease, nucleotidase, oligo-, EC 3.1.4.19, small fragment nuclease, ORN, YtqI, RNase T, XC847, REXO2, NrnC, nanoRNase, CpsORN
KEGG pathways: Nicotinate and nicotinamide metabolism
MetaCyc pathways: NAD salvage (plants); NAD salvage pathway I (PNC VI cycle); NAD salvage pathway II (PNC IV cycle); NAD salvage pathway III (to nicotinamide riboside)

Futai, M.; Mizuno, D. A new phosphodiesterase forming nucleoside 5'-monophosphate from rat liver. Its partial purification and substrate specificity for nicotinamide adenine dinucleotide and oligonucleotides (1967), J. Biol. Chem., 242, 5301-5307.
Organisms: Rattus norvegicus
Natural substrates and products: oligonucleotides + H2O -> nucleoside 5'-phosphates
Substrates and products: DNA + H2O -> nucleoside 5'-phosphates (hydrolyzed very slowly, not: ADP, UDP, ATP, UTP); NAD+ + H2O -> NMN + AMP; oligonucleotides + H2O -> nucleoside 5'-phosphates (no base specificity); oligonucleotides + H2O -> nucleoside 5'-phosphates (initial site of attack: 3'-hydroxyl end); p-nitrophenyl uridine 5'-monophosphate + H2O -> p-nitrophenol + 5'-UMP; p-nitrophenyl-2',3'-isopropyl-5'-UMP + H2O -> p-nitrophenol + isopropyl-5'-UMP; polymer synthesized from NAD+ + H2O -> ? (chain length 27-30); RNA + H2O -> nucleoside 5'-phosphates (hydrolyzed very slowly)
Metals and ions: Ca2+ (activation); Co2+ (activation); K+ (activates at high concentration); Mg2+ (activation); Na+ (activates at high concentration)
Inhibitors (-): 3'-AMP (slight); 5'-AMP; 5'-UMP; ADP; ATP; beta-mercaptoethanol (slight); CuCl2 (slight); EDTA; HgCl2; p-chloromercuribenzoate (slight); UDP
KM: 0.41 mM for p-nitrophenyl uridine 5'-monophosphate
Specific activity: 1.2 µmol/min/mg (p-nitrophenyl uridine 5'-monophosphate)
Source tissue: liver
pH optimum: 10.1 (nitrophenyl uridine 5'-monophosphate); 10.5 (NAD)
pH range: 8-10 (nitrophenyl uridine 5'-monphosphate, pH 8: about 15% of maximum activity, pH 10: about 10% of maximum activity)
Thermal stability: 70 °C (pH 7.3, 5 min, complete loss of activity)

Niyogi, S.K.; Datta, A.K. A novel oligoribonuclease of Escherichia coli. I. Isolation and properties (1975), J. Biol. Chem., 250, 7307-7312.
Organisms: Escherichia coli
Natural substrates and products: oligonucleotides + H2O -> nucleoside 5'-phosphates
Substrates and products: DNA + H2O -> nucleoside 5'-phosphates (no activity); NAD+ + H2O -> NMN + AMP; oligonucleotides + H2O -> nucleoside 5'-phosphates (exonuclease: 3`to 5'-direction); oligonucleotides + H2O -> nucleoside 5'-phosphates (reaction rate inversely proportional to chain length of substrate); oligonucleotides + H2O -> nucleoside 5'-phosphates (specific for short ribooligonucleotides)
Metals and ions: Ca2+ (no stimulation); K+ (no effect); Mg2+ (activation); Mn2+ (strong stimulation)
Specific activity: 10.75 µmol/min/mg
Localisation: cytoplasm (supernatant fraction)
Molecular weight: 38000 Da (gel filtration)
pH optimum: 8-9
pH range: 7-9.5 (pH 7.0: 50% of maximum activity, pH 9.5: 70% of maximum activity)
Temperature optimum: 50 °C
Thermal stability: 65 °C (half-life: 10 min); 70 °C (half-life: 10 min); 100 °C (half-life: 2.5 min)
Storage: -25°C, 50% glycerol

Datta, A.K.; Niyogi, S.N. A novel oligoribonuclease of Escherichia coli. II. Mechanism of action (1975), J. Biol. Chem., 250, 7313-7319.
Organisms: Escherichia coli
Natural substrates and products: oligonucleotides + H2O -> nucleoside 5'-phosphates
Substrates and products: (Ap)2 + H2O -> ?; (Ap)3 + H2O -> ?; (Ap)4 + H2O -> ?; (Ap)6 + H2O -> ?; CpC + H2O -> 5'-CMP + cytidine; CpU + H2O -> 3'-CMP + uridine; oligonucleotides + H2O -> nucleoside 5'-phosphates (processive degradation); oligonucleotides + H2O -> nucleoside 5'-phosphates (however higher affinity to longer chains); oligonucleotides + H2O -> nucleoside 5'-phosphates (exonuclease: 3`to 5'-direction); oligonucleotides + H2O -> nucleoside 5'-phosphates (reaction rate inversely proportional to chain length of substrate); oligonucleotides + H2O -> nucleoside 5'-phosphates (initial site of attack: 3'-hydroxyl end); oligonucleotides + H2O -> nucleoside 5'-phosphates (also hydrolyses NAD+ to NMN and AMP, mechanism); UpC + H2O -> 5'-CMP + 5'-UMP; UpU + H2O -> 5'-UMP
Inhibitors (-): 5'-AMP; 5'-GMP; ADP; ATP; GDP; GTP; UTP (slight)
KM: 0.017 mM for (Ap)6; 0.021 mM for (Ap)4; 0.05 mM for (Ap)3; 0.25 mM for (Ap)2

Elson,D. Latent enzymic activity of a ribonucleoprotein isolated from Escherichia coli (1959), Biochim. Biophys. Acta, 36, 372-386.
Organisms: Escherichia coli
Substrates and products: DNA + H2O -> nucleoside 5'-phosphates (active after dissociation from a ribonucleoprotein); RNA + H2O -> nucleoside 5'-phosphates (active after dissociation from a ribonucleoprotein)

Kurosawa, S.; Shimabuku, A.M.; Ishizawa, H.; Sen, K. Oligonucleotidase activity of phosphodiesterase from the fruit body of Flammulina velutipes (1990), Agric. Biol. Chem., 54, 587-592.
Organisms: Flammulina velutipes
Protein: mushroom
Natural substrates and products: oligonucleotides + H2O -> nucleoside 5'-phosphates
Substrates and products: (Ap)2 + H2O -> ?; (Ap)2A + H2O -> ?; (Ap)3A + H2O -> ?; oligonucleotides + H2O -> nucleoside 5'-phosphates (exonuclease: 3`to 5'-direction); oligonucleotides + H2O -> nucleoside 5'-phosphates (hydrolyzes oligodeoxyribonucleotides and oligoribonucleotides); oligonucleotides + H2O -> nucleoside 5'-phosphates (has higher affinity to shorter chains); oligonucleotides + H2O -> nucleoside 5'-phosphates (no activity at 3'-phosphate end); p-nitrophenyl deoxythymidine 5'-phosphate + H2O -> p-nitrophenol + 5'-TMP (no activity on nitrophenyl deoxythymidine 3'-phosphate)
KM: 0.66 mM for (Ap)2; 2.47 mM for (Ap)2A; 3.03 mM for (Ap)3A
Specific activity: 16 µmol/min/mg
pH optimum: 8
Names used: phosphodiesterase (contains oligonucleotidase activity)

Yu, D.; Deutscher, M.P. Oligoribonuclease is distinct from the other known exoribonucleases of Escherichia coli (1995), J. Bacteriol., 177, 4137-4139.
Organisms: Escherichia coli
Natural substrates and products: oligonucleotides + H2O -> nucleoside 5'-phosphates
Substrates and products: UpU + H2O -> 5'-UMP
Purification: copurifies with polynucleotide phosphorylase

Zhang, X.; Zhu, L.; Deutscher, M.P. Oligoribonuclease is encoded by a highly conserved gene in the 3'-5' exonuclease superfamily (1998), J. Bacteriol., 180, 2779-2781.
Organisms: Escherichia coli
Natural substrates and products: oligonucleotides + H2O -> nucleoside 5'-phosphates
Subunits: dimer (2 * 20000, amino acid analysis, SDS-PAGE)
Molecular weight: 20000 Da (2 * 20000, amino acid analysis, SDS-PAGE)
Cloning: overexpression of the orn gene in Escherichia coli
Purification: to homogeneity

Ghosh, S.; Deutscher, M.P. Oligoribonuclease is an essential component of the mRNA decay pathway (1999), Proc. Natl. Acad. Sci. USA, 96, 4372-4377.
Organisms: Escherichia coli
Protein: several mutants
Natural substrates and products: oligonucleotides + H2O -> nucleoside 5'-phosphates (essential for complete degradation of mRNA)
Substrates and products: mRNA + H2O -> nucleoside 5'-phosphates (required for for degradation of mRNA to mononucleotides); oligonucleotides + H2O -> nucleoside 5'-phosphates
Cloning: overexpression of the orn gene in Escherichia coli

Fiedler, T.J.; Vincent, H.A.; Zuo, Y.; Gavrialov, O.; Malhotra, A. Purification and crystallization of Escherichia coli oligoribonuclease (2004), Acta Crystallogr. Sect. D, 60, 736-739.
Organisms: Escherichia coli
Subunits: dimer (crystals grown in presence of Mn2+, crystallization data); tetramer (crystallization data)
Crystal structure: both native and selenomethionine-labeled enzyme

Wu, Y.Y.; Chin, K.H.; Chou, C.C.; Lee, C.C.; Shr, H.L.; Gao, F.P.; Lyu, P.C.; Wang, A.H.; Chou, S.H. Cloning, purification, crystallization and preliminary X-ray crystallographic analysis of XC847, a 3'-5' oligoribonuclease from Xanthomonas campestris (2005), Acta Crystallogr. Sect. F, 61, 902-905.
Organisms: Xanthomonas campestris
Protein: pv. ca,pestris
Crystal structure: sitting-drop vapour-diffusion method, 2.1 A resolution, crystals are tetragonal and belong to space group P4(3)2(1)2 with unit cell parameters a = b = 67.5 A, c = 89.8 A. One molecule is present per asymmetric unit
Cloning: expression in Escherichia coli

Zhang, X.X.; Lilley, A.K.; Bailey, M.J.; Rainey, P.B. Functional and phylogenetic analysis of a plant-inducible oligoribonuclease (orn) gene from an indigenous Pseudomonas plasmid (2004), Microbiology, 150, 2889-2898.
Organisms: Pseudomonas sp.
Protein: comparative and functional analysis of orn genes carried on an indigenous Pseudomonas plasmid. The plasmid-encoded enzyme is distinct from enzyme encoded by the chromosome of proteobacteria. the plasmid-derived orn gene is plant inducible and widespread among group I plasmids. The donor is unknown

Mechold, U.; Ogryzko, V.; Ngo, S.; Danchin, A. Oligoribonuclease is a common downstream target of lithium-induced pAp accumulation in Escherichia coli and human cells (2006), Nucleic Acids Res., 34, 2364-2373.
Organisms: Escherichia coli, Homo sapiens
Protein: orn (P0A784) [Escherichia coli]
Natural substrates and products: oligoribonuclease is a common downstream target of lithium-induced pAp accumulation (inhibition of the pAp-degrading enzyme by lithium is widely used to treat bipolar disorders) [Homo sapiens, Escherichia coli]
Substrates and products: oligonucleotides + H2O -> nucleoside 5'-phosphates (hydrolyzes oligodeoxyribonucleotides and oligoribonucleotides) [Homo sapiens, Escherichia coli]
Names used: small fragment nuclease [Homo sapiens]

Mechold, U.; Fang, G.; Ngo, S.; Ogryzko, V.; Danchin, A. YtqI from Bacillus subtilis has both oligoribonuclease and pAp-phosphatase activity (2007), Nucleic Acids Res., 35, 4552-4561.
Organisms: Bacillus subtilis, Escherichia coli
Substrates and products: 3'-phosphoadenosine 5'-phosphate + H2O -> AMP + phosphate [Bacillus subtilis]; RNA + H2O -> nucleoside 5'-phosphate + ? (degrades RNA oligonucleotides with preference for 3-mers) [Bacillus subtilis]
Metals and ions: Mn2+ [Bacillus subtilis]
Inhibitors (-): 3'-phosphoadenosine 5'-phosphate (inhibits YtqI-catalyzed degradation of nanoRNA. At 0.1, 0.2 or 0.5 mM, the activity of YtqI based on the conversion of 5-mer into monomers in 30 min dropps to 28, 4 and 1%, respectively) [Bacillus subtilis]
Variants: ORN mutant, shows growth defect, YtqI from Bacillus subtilis is able to complement the mutant [Escherichia coli]; ytqI mutant, shows impairment of growth in the absence of cysteine [Bacillus subtilis]
Cloning: expression of his-tagged YtqI under control of the arabinose-inducible promoter Para [Bacillus subtilis]
Application: YtqI, in addition to oligoribonuclease activity, has 3'-phosphoadenosine 5'-phosphate-phosphatase activity in vitro. YtqI is able to complement both orn and cysQ mutants in Escherichia coli [Bacillus subtilis]
Names used: ORN [Escherichia coli]; YtqI [Bacillus subtilis]

Young Park, A.; Elvin, C.M.; Hamdan, S.M.; Wood, R.J.; Liyou, N.E.; Hamwood, T.E.; Jennings, P.A.; Dixon, N.E. Hydrolysis of the 5-p-nitrophenyl ester of TMP by oligoribonucleases (ORN) from Escherichia coli, Mycobacterium smegmatis, and human (2008), Protein Expr. Purif., 57, 180-187.
Organisms: Escherichia coli, Homo sapiens, Mycolicibacterium smegmatis
Substrates and products: 5'-p-nitrophenyl-TMP + H2O -> p-nitrophenol + TMP [Escherichia coli, Homo sapiens, Mycolicibacterium smegmatis]
Metals and ions: Mg2+ [Escherichia coli, Homo sapiens, Mycolicibacterium smegmatis]; Mn2+ (preferred over Mg2+) [Escherichia coli, Homo sapiens, Mycolicibacterium smegmatis]
Inhibitors (-): Ni2+ (effective competitive inhibitor) [Escherichia coli, Homo sapiens, Mycolicibacterium smegmatis]
Ki: 0.022 mM for Ni2+ [Homo sapiens]; 0.039 mM for Ni2+ [Escherichia coli]; 0.24 mM for Ni2+ [Mycolicibacterium smegmatis]
KM: 0.27 mM for 5'-p-nitrophenyl-TMP (in the presence of 3 mM Mn2+) [Homo sapiens]; 0.28 mM for 5'-p-nitrophenyl-TMP (in the presence of 3 mM Mn2+) [Mycolicibacterium smegmatis]; 0.46 mM for 5'-p-nitrophenyl-TMP (in the presence of 1 mM Mn2+) [Mycolicibacterium smegmatis]; 0.54 mM for 5'-p-nitrophenyl-TMP (in the presence of 3 mM Mn2+) [Escherichia coli]; 0.85 mM for 5'-p-nitrophenyl-TMP (in the presence of 1 mM Mn2+) [Homo sapiens]; 1.9 mM for 5'-p-nitrophenyl-TMP (in the presence of 1 mM Mn2+) [Escherichia coli]
kcat: 0.03-0.55 s-1 for 5'-p-nitrophenyl-TMP (in the presence of 3 mM Mn2+) [Homo sapiens]; 0.04-1.97 s-1 for 5'-p-nitrophenyl-TMP (in the presence of 1 mM Mn2+) [Homo sapiens]; 0.04-1.97 s-1 for 5'-p-nitrophenyl-TMP (in the presence of 3 mM Mn2+) [Mycolicibacterium smegmatis]; 0.057-0.65 s-1 for 5'-p-nitrophenyl-TMP (in the presence of 1 mM Mn2+) [Mycolicibacterium smegmatis]; 2.15 s-1 for 5'-p-nitrophenyl-TMP (in the presence of 1 mM Mn2+) [Escherichia coli]; 2.3 s-1 for 5'-p-nitrophenyl-TMP (in the presence of 3 mM Mn2+) [Escherichia coli]; 7.417 s-1 for 5'-p-nitrophenyl-TMP (in the presence of 3 mM Mn2+) [Homo sapiens]; 8.767 s-1 for 5'-p-nitrophenyl-TMP (in the presence of 1 mM Mn2+) [Homo sapiens]; 9.317 s-1 for 5'-p-nitrophenyl-TMP (in the presence of 3 mM Mn2+) [Mycolicibacterium smegmatis]; 10.88 s-1 for 5'-p-nitrophenyl-TMP (in the presence of 1 mM Mn2+) [Mycolicibacterium smegmatis]
Specific activity: 1.77 µmol/min/mg (purified enzyme) [Escherichia coli]; 7.1 µmol/min/mg (purified enzyme) [Homo sapiens]; 14.9 µmol/min/mg (purified enzyme) [Mycolicibacterium smegmatis]
Subunits: homodimer (2 * 21638, electrospray ionisation mass spectrometry) [Escherichia coli]; homodimer (2 * 24576, electrospray ionisation mass spectrometry) [Homo sapiens]; homodimer (2 * 24637, electrospray ionisation mass spectrometry) [Mycolicibacterium smegmatis]
Molecular weight: 21638 Da (2 * 21638, electrospray ionisation mass spectrometry) [Escherichia coli]; 24576 Da (2 * 24576, electrospray ionisation mass spectrometry) [Homo sapiens]; 24637 Da (2 * 24637, electrospray ionisation mass spectrometry) [Mycolicibacterium smegmatis]
pH optimum: 8 [Escherichia coli, Homo sapiens, Mycolicibacterium smegmatis]
Temperature optimum: 25 °C [Escherichia coli, Homo sapiens, Mycolicibacterium smegmatis]
Cloning: expressed as N-terminal His6-tagged ORN enzyme under control of the bacteriophage T7 promoter in Escherichia coli BL21(kDE3)/pLysS using derivatives of the expression vector pETMCSI [Escherichia coli, Homo sapiens, Mycolicibacterium smegmatis]
Purification: on Ni-NTA column and by gel filtration, more than 95% pure [Escherichia coli, Homo sapiens, Mycolicibacterium smegmatis]
Names used: ORN [Escherichia coli, Homo sapiens, Mycolicibacterium smegmatis]

Chin, K.; Yang, C.; Chou, C.; Wang, A.H.; Chou, S. The crystal structure of XC847 from Xanthomonas campestris: A 3-5 oligoribonuclease of DnaQ fold family with a novel opposingly shifted helix (2006), Proteins Struct. Funct. Bioinform., 65, 1036-1040.
Organisms: Xanthomonas campestris
Metals and ions: Mg2+ (one magnesium ion, coordinating well with the DEDDh active site carboxylate groups of Asp15, Glu17, Asp166, and the oxygen atom of U51Op group)
Subunits: homodimer (crystallography)
pH range: active site highly acidic and substrate binding site highly basic
Crystal structure: by sitting-drop vapor diffusion method, to a resolution of 2.1 A, orn monomer comprises 9 alpha-helices and 5 beta-strands, helix H is oriented opposingly from similar helices in all reported 3'-5' DNases discovered so far, possibly to prevent steric hindrance of accommodating oligoribonucleotide substrates. Amino acids Leu135, Leu143, Ile140, and Leu174 form a hydrophobic cluster, side chains of Glu142/Arg133 and Thr139/Asp136 form salt bridges and H-bonds in the dimer interface, while side chains of Arg145, and Lys157 interact with the ribose 2'-OH or phosphate oxygen atoms of U5 substrates
Cloning: into pMCSG7 vector
Purification: more than 99% pure
Names used: XC847

Zuo, Y.; Zheng, H.; Wang, Y.; Chruszcz, M.; Cymborowski, M.; Skarina, T.; Savchenko, A.; Malhotra, A.; Minor, W. Crystal structure of RNase T, an exoribonuclease involved in tRNA maturation and end turnover (2007), Structure, 15, 417-428.
Organisms: Escherichia coli, Pseudomonas aeruginosa
Protein: rnt (P30014) [Escherichia coli]; rnt (Q9HY82) [Pseudomonas aeruginosa]
Subunits: homodimer (crystallography) [Escherichia coli, Pseudomonas aeruginosa]
Crystal structure: belongs to space group I422, with unit cell parameters a = 213.1, b = 213.1, c = 149.2, 90.0, 90.0, 90.0, to 30.0-3.1 A resolution, opposing dimeric arrangement, with the catalytic DEDD residues from one monomer closely juxtaposed with a large basic patch on the other monomer [Escherichia coli]; belongs to space group P21, with unit cell parameters a = 49.9, b = 76.6, c = 61.7, 90.0, 93.55, 90.0, to 19.97-2.09 A resolution, opposing dimeric arrangement, with the catalytic DEDD residues from one monomer closely juxtaposed with a large basic patch on the other monomer [Pseudomonas aeruginosa]
Application: requirement of dimerization for RNase T action [Escherichia coli, Pseudomonas aeruginosa]
Names used: RNase T [Escherichia coli, Pseudomonas aeruginosa]

Sello, J.K.; Buttner, M.J. The oligoribonuclease gene in Streptomyces coelicolor is not transcriptionally or translationally coupled to adpA, a key bldA target (2008), FEMS Microbiol. Lett., 286, 60-65.
Organisms: Streptomyces coelicolor
Natural substrates and products: degradation of RNA oligomers by oligoribonuclease is critical for completion of the Streptomyces coelicolor life cycle, but expression of ornA is not likely to be contigent on bldA-dependent translation of adpA
Variants: D130A (pJS94, encoding the catalytically inactive point mutant OrnA D130A does not suppress the phenotype of the Streptomyces coelicolor J3411 (DELTAornA::apr) null mutant); oligoribonuclease null mutant J3411 (DELTAornA::apr), reveals a conditional defect in morphological differentiation that is reminiscent of bldA. PpJS93, containing ornA under the control of a constitutive promoter, completely suppresses the phenotype of Streptomyces coelicolor J3411 (DELTAornA::apr), but pJS94 (encoding catalytically inactive OrnA D130A) does not
Cloning: wild-type ornA and the ornA (D130A) point mutant are placed under the control of the strong, constitutive ermE promoter in the hygromycin-resistant, attP-integrative vector pIJ10275. The resultant plasmids (pJS93 and pJS94) introduced into Streptomyces coelicolor J3411 (DELTAornA::apr) by conjugation with Escherichia coli strain ET12567 (pUZ8002) to yield Streptomyces coelicolor J3411 (pJS93) and Streptomyces coelicolor J3411 (pJS94)
Names used: oligoribonuclease

Liu, M.F.; Cescau, S.; Mechold, U.; Wang, J.; Cohen, D.; Danchin, A.; Boulouis, H.J.; Biville, F. Identification of a novel nanoRNase in Bartonella (2012), Microbiology, 158, 886-895.
Organisms: Bartonella birtlesii, Bartonella birtlesii IBS 325, Bartonella henselae
Protein: nrnC (G4VUY7) [Bartonella birtlesii, Bartonella birtlesii IBS 325]
Substrates and products: 24mer RNA + H2O -> nucleoside 5'-phosphates [Bartonella birtlesii, Bartonella birtlesii IBS 325]; 5'Cy5-AAA3' + H2O -> ? (better substrate than 5'Cy5-CCCCC3') [Bartonella birtlesii, Bartonella birtlesii IBS 325]; 5'Cy5-AAAAA3' + H2O -> ? (better substrate than 5'Cy5-CCCCC3') [Bartonella birtlesii, Bartonella birtlesii IBS 325]; 5'Cy5-CCC3' + H2O -> ? (5'Cy5-AAA3' is a better substrate than 5'Cy5-CCC3') [Bartonella birtlesii, Bartonella birtlesii IBS 325]; 5'Cy5-CCCCC3' + H2O -> ? (5'Cy5-AAAAA3' is a better substrate than 5'Cy5-CCCCC3') [Bartonella birtlesii]; oligo(A) RNA substrates are preferred over oligo(C) substrates, and RA 5mers are preferred over RNA 3mers [Bartonella birtlesii, Bartonella birtlesii IBS 325]
Metals and ions: Mg2+ (assay in presence of 5 mM Mg2+ or Mn2+. Activity is similar in the presence of manganese or magnesium) [Bartonella birtlesii]; Mn2+ (assay in presence of 5 mM Mg2+ or Mn2+. Activity is similar in the presence of manganese or magnesium) [Bartonella birtlesii]; Ca2+ cannot substitute for Mn2+ or Mg2+ [Bartonella birtlesii]
Inhibitors (-): 3'-phosphoadenosine 5'-phosphate (in vitro inhibitory at 0.05 mM) [Bartonella birtlesii]
Function: physiological function (expression of isoform NrnC in Escherichia coli can complement lack of oligoribonuclease Orn. Knock down of NrnC decreases the growth ability of Bartonella henselae) [Bartonella henselae]
Subunits: x * 24000, SDS-PAGE of recombinant protein [Bartonella birtlesii]
Molecular weight: 24000 Da (x * 24000, SDS-PAGE of recombinant protein) [Bartonella birtlesii]
pH optimum: 8 [Bartonella birtlesii]
Cloning: expression in Escherichia coli [Bartonella birtlesii]
Names used: nanoRNase [Bartonella henselae, Bartonella birtlesii]; NrnC [Bartonella henselae, Bartonella birtlesii]

Bruni, F.; Gramegna, P.; Oliveira, J.M.; Lightowlers, R.N.; Chrzanowska-Lightowlers, Z.M. REXO2 is an oligoribonuclease active in human mitochondria (2013), PLoS ONE, 8, e64670.
Organisms: Homo sapiens
Protein: REXO2 (Q9Y3B8)
Function: physiological function (depletion of isoform REXO2 by RNA interference causes a strong morphological phenotype in human cells, which show a disorganized network of punctate and granular mitochondria. Lack of REXO2 protein also causes a substantial decrease of mitochondrial nucleic acid content and impaires de novo mitochondrial protein synthesis)
Localisation: cytosol (dual cellular localization being present both in cytosolic and mitochondrial fractions); mitochondrion (dual cellular localization being present both in cytosolic and mitochondrial fractions. The mitochondrial form localizes to both the intermembrane space and the matrix)
Names used: REXO2

Chen, F.; Chen, G.; Liu, Y.; Jin, Y.; Cheng, Z.; Liu, Y.; Yang, L.; Jin, S.; Wu, W. Pseudomonas aeruginosa oligoribonuclease contributes to Tolerance to ciprofloxacin by regulating pyocin biosynthesis (2017), Antimicrob. Agents Chemother., 61, e02256-16 .
Organisms: Pseudomonas aeruginosa
Protein: orn (Q02F67)
Natural substrates and products: 5'-phosphoguanylyl-(3',5')-guanosine + H2O -> GMP + guanosine (i.e. pGpG)
Function: evolution (Orn is a highly conserved 3'-to-5' exonuclease); malfunction (mutation of gene orn leads to the accumulation of pGpG, which inhibits the function of glutamate-alanine-leucine (EAL) domain-containing enzymes, resulting in increased levels of cyclic-di-GMP and the consequent hyperbiofilm phenotype. EAL domain-containing enzymes hydrolyze cyclic-di-GMP to 5'-phosphoguanylyl-(3',5')-guanosine (pGpG). Mutation of orn drastically increases bacterial susceptibility to quinolones but not to tetracycline, aminoglycoside, or beta-lactam antibiotics. Upregulation of pyocin genes contributes to increased susceptibility to ciprofloxacin in the orn mutant. PrtR stability is reduced by the mutation of orn. Expression levels of prtN and PA0613 in wild-type and DELTAorn mutant strains PA14, phenotypes, overview); physiological function (bacterial oligoribonuclease (Orn) is a conserved 3'-to-5' exonuclease. In Pseudomonas aeruginosa, Orn plays a major role in the hydrolysis of pGpG, which is required for cyclic-di-GMP homeostasis. Orn is involved in the degradation of nanoRNAs, which can alter global gene expression by serving as transcription initiation primers. And Orn is required for the type III secretion system and pathogenesis of Pseudomonas aeruginosa, indicating a role of Orn in the bacterial response to environmental stimuli. Orn is required for the tolerance of Pseudomonas aeruginosa to ciprofloxacin, role of Orn in bacterial resistance to antibiotics. And role of Orn in genome integrity and bacterial resistance to quinolones. Oligoribonuclease is required for bacterial resistance to fluoroquinolones)
Variants: generation of enzyme mutant DELTAorn, mRNA levels of pyocin biosynthesis genes in the DELTAorn mutant compared to those in wild-type strain PA14. Mutation of orn drastically increases bacterial susceptibility to quinolones but not to tetracycline, aminoglycoside, or beta-lactam antibiotics. Upregulation of pyocin genes contributes to increased susceptibility to ciprofloxacin in the orn mutant. PrtR stability is reduced by the mutation of orn
Cloning: gene orn, quantitative RT-PCR expression analysis
Names used: oligoribonuclease; ORN

Orr, M.W.; Donaldson, G.P.; Severin, G.B.; Wang, J.; Sintim, H.O.; Waters, C.M.; Lee, V.T. Oligoribonuclease is the primary degradative enzyme for pGpG in Pseudomonas aeruginosa that is required for cyclic-di-GMP turnover (2015), Proc. Natl. Acad. Sci. USA, 112, E5048-E5057 .
Organisms: Pseudomonas aeruginosa
Protein: orn (Q02F67)
Natural substrates and products: 5'-phosphoguanylyl-(3',5')-guanosine + H2O -> GMP + guanosine (i.e. pGpG); oligoribonuclease (Orn) is an exoribonuclease that hydrolyzes two- to five-nucleotide-long RNAs. Orn degrades short oligoRNAs regardless of sequence
Function: malfunction (the lysates from DELTAorn show 25fold decrease in 5'-phosphoguanylyl-(3',5')-guanosine (pGpG) hydrolysis. Complementation with wild-type, but not active site mutants, restores hydrolysis. Accumulation of pGpG in the DELTAorn strain inhibits PDE-As, increasing cyclic-diguanylate (c-di-GMP) concentration. Increased transcription from the cyclic-diguanylate-regulated pel promoter is observed. Additionally, the cyclic-diguanylate-governed auto-aggregation and biofilm phenotypes are elevated in the DELTAorn strain in a pel-dependent manner. Detection of elevated levels of pGpG and cyclic-diguanylate in the DELTAorn strain. Phenotype, overview); physiological function (oligoribonuclease (Orn), an exoribonuclease that hydrolyzes two- to five-nucleotide-long RNAs, is the primary enzyme responsible for degrading 5'-phosphoguanylyl-(3',5')-guanosine (pGpG) in cells. Orn binds to pGpG specifically and can cleave it into GMP. pGpG inhibits RocR phosphodiesterase activity by binding to the active site and competing for cyclic diguanylate binding in the active site, and excess pGpG extends cyclic diguanylate half-life in vitro)
Variants: generation of enzyme mutant DELTAorn. The lysates from DELTAorn show 25fold decrease in 5'-phosphoguanylyl-(3',5')-guanosine (pGpG) hydrolysis. Complementation with wild-type, but not active site mutants, restores hydrolysis. Accumulation of pGpG in the DELTAorn strain inhibits PDE-As, increasing cyclic-diguanylate (c-di-GMP) concentration. Increased transcription from the cyclic-diguanylate-regulated pel promoter is observed. Additionally, the cyclic-diguanylate-governed auto-aggregation and biofilm phenotypes are elevated in the DELTAorn strain in a pel-dependent manner. Detection of elevated levels of pGpG and cyclic-diguanylate in the DELTAorn strain
Cloning: gene orn, quantitative RT-PCR expression analysis
Names used: oligoribonuclease; ORN

Zhou, J.; Zheng, Y.; Roembke, B.; Robinson, S.; Opoku-Temeng, C.; Sayre, D.; Sintim, H. Fluorescent analogs of cyclic and linear dinucleotides as phosphodiesterase and oligoribonuclease activity probes (2017), RSC Adv., 7, 5421-5426 .
Organisms: Escherichia coli, Mycolicibacterium smegmatis, Pseudomonas aeruginosa
Protein: orn (P0A784) [Escherichia coli]; A0A8B4R3D6 [Mycolicibacterium smegmatis]; A0A069Q255 [Pseudomonas aeruginosa]
Natural substrates and products: 5'-phosphoguanylyl-(3',5')-guanosine + H2O -> GMP + guanosine (i.e. pGpG) [Escherichia coli, Pseudomonas aeruginosa, Mycolicibacterium smegmatis]
Substrates and products: 1,N6-etheno-2'-dApG + H2O -> 1,N6-etheno-2'-deoxyadenosine + GMP [Escherichia coli, Pseudomonas aeruginosa, Mycolicibacterium smegmatis]; dApG + H2O -> 2'-deoxyadenosine + GMP [Escherichia coli, Pseudomonas aeruginosa, Mycolicibacterium smegmatis]; poor activity with 4-nitrophenyl phosphate [Escherichia coli, Pseudomonas aeruginosa, Mycolicibacterium smegmatis]
Inhibitors (-): EDTA (complete inhibition at 50 mM) [Escherichia coli, Mycolicibacterium smegmatis, Pseudomonas aeruginosa]
Function: physiological function (oligoribonuclease (Orn), which had earlier been established as an essential enzyme in most bacteria involved in the recycling of RNA into ribonucleotides, acts as c-di-GMP PDB-B in Pseudomonas aeruginosa cleaving diguanylate into (pGpG), and pGpG then into GMP) [Pseudomonas aeruginosa]
pH optimum: 8 (assay at) [Escherichia coli, Pseudomonas aeruginosa, Mycolicibacterium smegmatis]
Temperature optimum: 37 °C (assay at) [Escherichia coli, Pseudomonas aeruginosa, Mycolicibacterium smegmatis]
Names used: oligoribonuclease [Escherichia coli, Pseudomonas aeruginosa, Mycolicibacterium smegmatis]; ORN [Escherichia coli, Pseudomonas aeruginosa, Mycolicibacterium smegmatis]

Lee, C.W.; Park, S.H.; Jeong, C.S.; Cha, S.S.; Park, H.; Lee, J.H. Structural basis of small RNA hydrolysis by oligoribonuclease (CpsORN) from Colwellia psychrerythraea strain 34H (2019), Sci. Rep., 9, 2649 .
Organisms: Colwellia psychrerythraea, Colwellia psychrerythraea ATCC BAA-681
Protein: orn (Q47VZ4) (i.e. Vibrio psychroerythus) [Colwellia psychrerythraea, Colwellia psychrerythraea ATCC BAA-681]
Reaction and mechanism: exonucleolytic cleavage of oligonucleotides to yield nucleoside 5'-phosphates (RNA binding and hydrolysis mechanism of oligoribonuclease CpsORN, overview. The His158 residue shows inward movement toward the active site to interact with the cleaved uridine phosphate, in the two-uridine complex structure. The side chain of His158 is also near the cleavage site of the U-U RNA substrate. The His158 is an activator of the water molecule during the enzymatic reaction of enzyme CpsORN. The manganese ion forms a new interaction with the 3'-oxygen of the ribose in the U1 ribonucleotide) [Colwellia psychrerythraea]
Substrates and products: 4-nitrophenyl-TMP + H2O -> 4-nitrophenol + TMP (artificial assay substrate) [Colwellia psychrerythraea, Colwellia psychrerythraea ATCC BAA-681]; CpsORN activities on 5-mer RNA or DNA are determined using custom-made 5'-fluorescein-labelled oligonucleotides, and assay on 24-mer RNA oligonucleotide. Small RNA hydrolysis mechanism of CpsORN, mechanism, overview [Colwellia psychrerythraea, Colwellia psychrerythraea ATCC BAA-681]
Metals and ions: Mg2+ (required for catalysis) [Colwellia psychrerythraea]; Mn2+ (activates) [Colwellia psychrerythraea]
Function: structure analysis, identification of active site structure and key residues responsible for enzymatic catalysis of CpsORN, the active site of CpsORN has a negatively charged surface, created by Asp12, Glu14, Asp112, and Asp163, overview. His66 is located near the active site and potentially stabilises the negative charge of the nucleotide. His66 residue also plays a significant role in the cleavage mechanism. His66 and His158 are completely conserved among other ORNs. Residues Ser108 and Tyr129 are not essential for the RNase activity of CpsORN [Colwellia psychrerythraea]; physiological function (cells regulate their intracellular mRNA levels by using specific ribonucleases. Oligoribonuclease (ORN) is a 3'-5' exoribonuclease for small RNA molecules, important in RNA degradation and re-utilisation) [Colwellia psychrerythraea]
Variants: D163A (site-directed mutagenesis, mutation of the catalytic residue, inactive mutant) [Colwellia psychrerythraea]; H158A (site-directed mutagenesis, the mutant completely loses its hydrolytic cleavage ability) [Colwellia psychrerythraea]; H66A (site-directed mutagenesis, mutation is located on the alpha2 helix, inactive mutant) [Colwellia psychrerythraea]; S108A (site-directed mutagenesis, the mutant exhibits similar activity as the wild-type) [Colwellia psychrerythraea]; S167A (site-directed mutagenesis, mutant exhibits similar activity as the wild-type) [Colwellia psychrerythraea]; Y129A (site-directed mutagenesis, mutant exhibits similar activity as the wild-type) [Colwellia psychrerythraea]; Y129F (site-directed mutagenesis, mutant exhibits similar activity as the wild-type) [Colwellia psychrerythraea]
Subunits: dimer (2 * 20600, sequence calcualtion) [Colwellia psychrerythraea]; CpsORN is a tight dimer, with two separated active sites and one divalent metal cation ion in each active site. The dimerisation of CpsORN is mediated by hydrophobic interactions between the alpha7, alpha8, and alpha9 helices [Colwellia psychrerythraea]
Molecular weight: 36000 Da (analytical ultracentrifugation) [Colwellia psychrerythraea]
pH optimum: 8 (assay at) [Colwellia psychrerythraea]
Temperature optimum: 25 °C (assay at) [Colwellia psychrerythraea]
Crystal structure: purified recombinant unliganded wild-type enzyme and pNP-TMP-bound D163A mutant, and uridine-bound wild-type and mutant enzymes, sitting drop vapour diffusion method, crystals of unliganded CpsORN are obtained from 15% w/v PEG 3350 and 0.1 M magnesium formate, 20°C, for larger single crystals, by hanging-drop vapour-diffusion method, the drop volume is increased from 200 nl to 0.001 ml against 0.5 ml reservoir solution, optimised single crystals are obtained in the same condition as that of initial screening. The crystals of pNP-TMP-bound CpsORN are observed under several conditions. Among them, the most suitable crystals are obtained from the 1.4 M ammonium tartrate dibasic and 0.1 M Tris, pH 8.5, condition. The crystals of linked RNA-bound form are obtained with 0.04 M citric acid, 0.06 M Bis-Tris propane pH 6.4, and 20% w/v PEG 3350. Crystals of uridine-bound form are obtained with 0.2 M potassium thiocyanate and 20% w/v PEG 3350. X-ray diffraction structure determination and analysis at 2.0-2.7 A resolution, molecular replacement and modelling [Colwellia psychrerythraea]
Cloning: gene orn, recombinant expression of N-terminally His6-tagged wild-type and mutant enzymes in Escherichia coli strain BL21(DE3), subcloning in Escherichia coli strain DH5alpha [Colwellia psychrerythraea]
Purification: recombinant N-terminally His6-tagged wild-type and mutant enzymes from Escherichia coli strain BL21(DE3) by nickel affinity chromatography [Colwellia psychrerythraea]
Names used: CpsORN [Colwellia psychrerythraea]; oligoribonuclease [Colwellia psychrerythraea]